2-methoxy-6-all trans-heptaprenyl-2-methoxy-1,4-benzoquinol (cpd25876) in ModelSEED biochemistry

formula C42H64O3, charge 0, mass 616.0; SMILES COc1cc(O)cc(C/C=C(\C)CC/C=C(\C)CC/C=C(\C)CC/C=C(\C)CC/C=C(\C)CC/C=C(\C)CCC=C(C)C)c1O; InChIKey WEGXYVFDOLUULO-TUUMQRACSA-N

Synonyms: 2-[(2E,6E,10E,14E,18E,22E)-3,7,11,15,19,23,27-heptamethyloctacosa-2,6,10,14,18,22,26-heptaen-1-yl]-6-methoxybenzene-1,4-diol; 2-methoxy-6-all trans-heptaprenyl-1,4-benzoquinol; 2-methoxy-6-all-trans-heptaprenyl-1,4-benzoquinol; 2-methoxy-6-heptaprenyl-1,4-benzoquinol; 2-methoxy-6-heptaprenyl-2-methoxy-1,4-benzoquinol; 6-heptaprenyl-2-methoxy-1,4-benzoquinol; all-trans-2-heptaprenyl-6-methoxyhydroquinone

MetaCyc CPD-9858; ChEBI 84528

Formed in:
- NADPH + O2 + H+ + 2-methoxy-6-(all-trans-heptaprenyl)phenol => H2O + NADP + 2-methoxy-6-all trans-heptaprenyl-2-methoxy-1,4-benzoquinol (rxn25459, EC 1.14.13.-)
Consumed in:
- S-Adenosyl-L-methionine + 2-methoxy-6-all trans-heptaprenyl-2-methoxy-1,4-benzoquinol <=> S-Adenosyl-homocysteine + H+ + 6-methoxy-3-methyl-2-all-trans-heptaprenyl-1,4-benzoquinol (rxn22109, EC 2.1.1.201)